MNXR167151: reaction in the MetaNetX namespace

Reaction: a 1-O-(1Z-alkenyl)-2-acyl-sn-glycerol + phosphoethanolamine + H(+) = a 1-O-(1Z-alkenyl)-2-acyl-sn-glycero-3-phosphoethanolamine + H2O
Mass and charge balanced.
Compounds:
- a 1-O-(1Z-alkenyl)-2-acyl-sn-glycerol (MNXM1107165; chebi:77296), C6H8O4*2, charge 0, SMILES [*]/C=C\OC[C@H](CO)OC([*])=O
- phosphoethanolamine (MNXM187; chebi:58190), C2H7NO4P, charge -1, SMILES [NH3+]CCOP(=O)([O-])[O-]
- H(+) (MNXM1; mnx:PROTON), H, charge 1, SMILES [H+]
- a 1-O-(1Z-alkenyl)-2-acyl-sn-glycero-3-phosphoethanolamine (MNXM1516; chebi:77290), C8H14NO7P*2, charge 0, SMILES [*]/C=C\OC[C@H](COP(=O)([O-])OCC[NH3+])OC([*])=O
- H2O (WATER; mnx:WATER), H2O, charge 0, SMILES [H]O[H]

The same reaction in each source database:
- Rhea 36223: a 1-O-(1Z-alkenyl)-2-acyl-sn-glycero-3-phosphoethanolamine + H2O = a 1-O-(1Z-alkenyl)-2-acyl-sn-glycerol + phosphoethanolamine + H(+)
